# loxapine
Type: synthetic organic, approved drug

Targets:
1. 5-HT2A receptor [HTR2A] (antagonist, inverse agonist; pKi 8.1; human; PMID 12629531)
2. 5-HT2C receptor [HTR2C] (antagonist, inverse agonist; pKi 7.8-8.0; human; PMID 12629531, 10991983)
3. 5-HT6 receptor [HTR6] (antagonist, inverse agonist; pKi 7.4-7.6; human; PMID 8522988, 15821958)
4. 5-HT6 receptor [Htr6] (antagonist, inverse agonist; pKi 7.2-7.8; rat; PMID 7680751, 7908055)
5. 5-HT7 receptor [Htr7] (antagonist; pKi 6.8-7.4; rat; PMID 7908055, 8394362)
6. D2 receptor [DRD2] (antagonist, non-selective; pKi 7.9-8.3; human; PMID 12629531, 9015795)
7. D3 receptor [DRD3] (antagonist, non-selective; pKi 7.7; human)
8. D4 receptor [DRD4] (antagonist, non-selective; pKi 8.1; human; PMID 9015795)
9. H1 receptor [HRH1] (antagonist; pKi 8.2; human; PMID 12629531)
10. KNa1.1 [KCNT1] (activator, agonist; pEC50 5.4; human; PMID 22171093)